UROD deficiency
KEGG variant 7389v1, Homo sapiens
Type: Loss of function
Gene: UROD  uroporphyrinogen decarboxylase

Variations
  mutations; OmimVar: 613521

Networks
  Heme biosynthesis (nt06011)

Diseases
  Porphyria (H01763)

References
  Moran-Jimenez MJ et al. Uroporphyrinogen decarboxylase: complete human gene sequence and molecular study of three families with hepatoerythropoietic porphyria. Am J Hum Genet 58:712-21 (1996) PMID:8644733
